Curated chemical-gene interactions, Comparative Toxicogenomics Database
Organism: Homo sapiens

The compound results in decreased activity of protein:
- ACHE (PMID 19105816)

Interactions in context:
- BCHE affects the susceptibility to the compound (PMID 18399847)

Effects on cell and tissue processes:
- the compound affects cellular calcium ion homeostasis, in Neurons, Cell Line, Tumor (PMID 34748853)
- [the compound affects cellular calcium ion homeostasis] which results in increased abundance of Calcium, in Neurons, Cell Line, Tumor (PMID 34748853)
- the compound results in decreased cellular metabolic process, in Neurons, Cell Line, Tumor (PMID 34748853)
- the compound affects reactive oxygen species metabolic process, in Neurons, Cell Line, Tumor (PMID 34748853)
- [the compound affects reactive oxygen species metabolic process] which affects the abundance of Reactive Oxygen Species, in Neurons, Cell Line, Tumor (PMID 34748853)
- [Atropine co-treated with the compound] results in increased regulation of heart rate, in Cardiovascular System (PMID 9637644)
- Clonidine inhibits the reaction [[Atropine co-treated with the compound] results in increased regulation of heart rate], in Cardiovascular System (PMID 9637644)

Compound: Neostigmine (MeSH D009388)
